# Ras-related and estrogen-regulated growth inhibitor (gene RERG, UniProt Q96A58, HMDBP08539, locus 12p12.3)

Organism: Homo sapiens
EC: 3.6.5.2
Location: Cytoplasm
General function: Involved in GTP binding
Specific function: Binds GDP/GTP and possesses intrinsic GTPase activity. Has higher affinity for GDP than for GTP. In cell lines overexpression leads to a reduction in the rate of proliferation, colony formation and in tumorigenic potential
Domains: Ras (PF00071)

## Associated metabolites
Guanosine triphosphate

## Gene Ontology
Component: intracellular; cell part; membrane
Function: hydrolase activity, acting on acid anhydrides; gtpase activity; gtp binding; guanyl ribonucleotide binding; guanyl nucleotide binding; nucleoside-triphosphatase activity; purine nucleotide binding; pyrophosphatase activity; hydrolase activity, acting on acid anhydrides, in phosphorus-containing anhydrides; hydrolase activity; catalytic activity; nucleotide binding; binding
Process: signal transduction; regulation of cellular process; regulation of biological process; biological regulation; intracellular signal transduction; small gtpase mediated signal transduction

## References
PMID 14702039, PMID 15489334, PMID 17924679, PMID 11533059